poly(glycerol phosphate) wall teichoic acid biosynthesis

Source: MetaCyc pathway diagram

Identifier: TEICHOICACID-PWY

Processes:
1. UDP-N-acetyl-α-D-glucosamine + di-trans,octa-cis-undecaprenyl phosphate => lipid I + UMP
   catalysed by: TagO [plasma membrane] (inhibited by a tunicamycin [plasma membrane]); TarO (inhibited by a tunicamycin); Rfe (needs or is activated by CHAPS, Mg2+) (inhibited by a tunicamycin); WecA
2. UDP-N-acetyl-α-D-glucosamine <=> UDP-N-acetyl-α-D-mannosamine
   catalysed by: WecB (needs or is activated by UDP-N-acetyl-α-D-glucosamine); MnaA; MnaA (inhibited by a tunicamycin)
3. lipid I + UDP-N-acetyl-α-D-mannosamine => ManNAc-GlcNAc-PP-undecaprenol + UDP + H+
   catalysed by: TagA [GO:0009275]; TarA
4. sn-glycerol 3-phosphate + H+ + CTP => diphosphate + CDP-glycerol
   catalysed by: TagD (needs or is activated by Co2+, Mn2+, Mg2+, Fe2+) (inhibited by Zn2+, Hg2+, Sn2+, Cu2+, Cd2+); TarD
5. CDP-glycerol + ManNAc-GlcNAc-PP-undecaprenol => CMP + H+ + Gro-P-ManNAc-GlcNAc-PP-undecaprenol
   catalysed by: TagB [plasma membrane]; TarB
6. CDP-glycerol + Gro-P-ManNAc-GlcNAc-PP-undecaprenol => CMP + (Gro-P)n-Gro-P-ManNAc-GlcNAc-PP-undecaprenol
   catalysed by: TarF; TagF [plasma membrane]
7. UDP-α-D-glucose + (Gro-P)n-Gro-P-ManNAc-GlcNAc-PP-undecaprenol => UDP + [(2-Glc)-Gro-P]n-Gro-P-ManNAc-GlcNAc-PP-undecaprenol + H+
   catalysed by: TagE (needs or is activated by Mg2+)
8. ATP + a holo [D-alaninyl carrier protein] + D-ala => a D-alanyl-[D-alanyl carrier protein] + AMP + diphosphate
   catalysed by: DltA
9. a D-alanyl-[D-alanyl carrier protein] + an L-1-phosphatidyl-sn-glycerol => 2-O-D-alanyl-1-O-phosphatidylglycerol + a holo [D-alaninyl carrier protein]
   catalysed by: DltD
10. [(2-Glc)-Gro-P]n-Gro-P-ManNAc-GlcNAc-PP-undecaprenol + 2-O-D-alanyl-1-O-phosphatidylglycerol => a polyisoprenyl-major wall teichoic acid (B. subtilis 168) + an L-1-phosphatidyl-sn-glycerol
   catalysed by: DltB [plasma membrane]
11. lipid II (meso diaminopimelate containing) + a polyisoprenyl-major wall teichoic acid (B. subtilis 168) + H2O => a peptidoglycan-major wall teichoic acid complex (B. subtilis 168) + 2 H+ + di-trans,octa-cis-undecaprenyl phosphate + di-trans,octa-cis-undecaprenyl diphosphate
   catalysed by: TagU [plasma membrane]; TagT [plasma membrane]; TagV [plasma membrane]
12. H2O + ATP + [(2-Glc)-Gro-P]n-Gro-P-ManNAc-GlcNAc-PP-undecaprenol => phosphate + ADP + [(2-Glc)-Gro-P]n-Gro-P-ManNAc-GlcNAc-PP-undecaprenol [extracellular region] + H+
   catalysed by: teichoic acid ABC transporter (TagG, TagH)
